MNXR155271: CDP-choline: diacylglycerol choline phosphotransferase (18:1(9Z)/16:0)

Reaction: Phosphatidylcholine(18:1(9Z)/16:0) (MNXM1093763) + CMP (MNXM1103302) = CDP-choline (MNXM1103046) + 1,2-Diacyl-sn-glycerol (1-(9Z)-octadecenoyl,2-hexadecanoyl, 18:1(9Z)/16:0) (MNXM146745)
Not balanced or not checked.
Compounds:
- Phosphatidylcholine(18:1(9Z)/16:0) (MNXM1093763; biggM:pc1819Z160)
- CMP (MNXM1103302; chebi:60377), C9H12N3O8P, charge -2, SMILES NC1=NC(=O)N([C@@H]2O[C@H](COP(=O)([O-])[O-])[C@@H](O)[C@H]2O)C=C1
- CDP-choline (MNXM1103046; chebi:58779), C14H25N4O11P2, charge -1, SMILES C[N+](C)(C)CCOP(=O)([O-])OP(=O)([O-])OC[C@H]1O[C@@H](N2C=CC(N)=NC2=O)[C@H](O)[C@@H]1O
- 1,2-Diacyl-sn-glycerol (1-(9Z)-octadecenoyl,2-hexadecanoyl, 18:1(9Z)/16:0) (MNXM146745; biggM:12dgr1819Z160)

The same reaction in each source database:
- BiGG CHOPT_OLE_PALM_c (CDP-choline: diacylglycerol choline phosphotransferase (18:1(9Z)/16:0)): CMP C9H12N3O8P + H+ + Phosphatidylcholine(18:1(9Z)/16:0) = CDPcholine C14H25N4O11P2 + 1,2-Diacyl-sn-glycerol (1-(9Z)-octadecenoyl,2-hexadecanoyl, 18:1(9Z)/16:0)
